Complex: Brd4-Rfc complex
Organism: Mus musculus
Source: CORUM 5.0

Subunits:
- Brd4
- Rfc1
- Rfc2
- Rfc3
- Rfc4
- Rfc5